Relations of Homo sapiens NECTIN3 in Comparative Toxicogenomics Database, through Pathway Commons
Pathway Commons computed the links between genes from records about chemicals. Many just mean that two genes share a chemical or a treatment in the cited papers.

NECTIN3 has its expression controlled by NOG [PMID 27188386]; TGFB1 [PMID 30165855].
NECTIN3 is affected by 17beta-estradiol [PMID 30165855]; 8-Br-cAMP [PMID 22079614]; Arsenic [PMID 25304211]; Arsenic Trioxide [PMID 22521957]; FR900359 [PMID 37730182]; N(alpha)-methyl-L-tryptophan [PMID 31054353]; S-(1,2-dichlorovinyl)-L-cysteine [PMID 35811015]; aflatoxin B1 [PMID 27153756]; aristolochic acid A [PMID 33212167]; benzo[a]pyrene [PMID 27901495]; benzo[a]pyrene diol epoxide I [PMID 19150397]; beta-naphthoflavone [PMID 32858204]; caffeine [PMID 35688186]; copper(II) sulfate [PMID 19549813]; dicrotophos [PMID 28302478]; dorsomorphin [PMID 27188386]; doxorubicin [PMID 29803840]; leflunomide [PMID 28988120]; lipopolysaccharide [PMID 35811015]; methylarsonous acid [PMID 22108045]; niclosamide [PMID 36318118]; ouabain [PMID 28795476]; perfluorooctane-1-sulfonic acid [PMID 27153767]; sodium arsenite [PMID 28589171]; sunitinib [PMID 31533062].
NECTIN3 is affected by temozolomide [PMID 31758290]; thapsigargin [PMID 22378314]; urethane [PMID 28818685]; valproic acid [PMID 23179753, 26272509, 27188386, 29154799]; vorinostat [PMID 27188386].